TauR regulon
Comamonas testosteroni KF-1, RegPrecise 3

Biological process: Taurine utilization
Effector: Taurine
Regulator family: GntR/MocR
Regulator locus tag: CtesDRAFT_2751
Regulog: TauR - Comamonadaceae
Regulator type: Transcription factor
Size: 6 genes in 3 operons
Method: comparative genomics reconstruction; positions are relative to the first gene's start codon

Regulated operons:
Operon tauY
  Site: CTGGCTCCAT-(13)-GTGGCCCTAA at -174 (score 7.6)
  tauY (CtesDRAFT_2754): Taurine dehydrogenase, large subunit
Operon tauX-gabP
  Site: TTGGACTTAA-(13)-CTGGTTCTAC at -149 (score 6.6)
  tauX (CtesDRAFT_2753): Putative small subunit of taurine dehydrogenase
  gabP (CtesDRAFT_2752): Gamma-aminobutyrate permease
Operon tauA-tauB-tauC
  Site: CTGGACCTAA-(13)-CTGGCCCTAC at -213 (score 9)
  tauA (CtesDRAFT_2755): Taurine ABC transporter, taurine-binding periplasmic protein TauA
  tauB (CtesDRAFT_2756): Taurine ABC transporter, ATP-binding protein TauB
  tauC (CtesDRAFT_2757): Taurine ABC transporter, permease protein TauC
